Regulon: PhhR regulon
Organism: Pseudomonas putida KT2440
Source: RegPrecise 3
Regulator type: Transcription factor
Regulation mode: activator (repressor)
Size: 3 genes in 2 operons
Method: comparative genomics reconstruction; positions are relative to the first gene's start codon
Biological process: Aromatic amino acid metabolism
Effector: Tyrosine; Phenylalanine
Regulator family: TyrR
Regulator locus tag: PP4489
Regulog: PhhR - Pseudomonadaceae

Regulated operons:
Operon phhR
  Sites: TCGTAACGATAATTTTACAA at -138 (score 5.4); TTGTCAGCTTATCTTTACGA at -65 (score 5.2)
  phhR (PP4489): Phenylalanine degradation transcriptional activator, TyrR family
Operon phhA-phhB
  Sites: TCGTAAAGATAAGCTGACAA at -212 (score 5.2); TTGTAAAATTATCGTTACGA at -139 (score 5.4)
  phhA (PP4490): Phenylalanine-4-hydroxylase (EC 1.14.16.1)
  phhB (PP4491): Pterin-4-alpha-carbinolamine dehydratase (EC 4.2.1.96)
